Downregulation of TGF-beta receptor signaling

Organism: Homo sapiens
Source: Reactome R-HSA-2173788; GO: negative regulation of transforming growth factor beta receptor signaling pathway (GO:0030512)

Parent pathway: TGF-beta receptor signaling activates SMADs

TGF-beta receptor signaling is downregulated by proteasome and lysosome-mediated degradation of ubiquitinated TGFBR1, SMAD2 and SMAD3, as well as by dephosphorylation of TGFBR1, SMAD2 and SMAD3.
In the nucleus, SMAD2/3:SMAD4 complex stimulates transcription of SMAD7, an inhibitory SMAD (I-SMAD). SMAD7 binds phosphorylated TGFBR1 and competes with the binding of SMAD2 and SMAD3 (Hayashi et al. 1997, Nakao et al. 1997). Binding of SMAD7 to TGBR1 can be stabilized by STRAP, a protein that simultaneously binds SMAD7 and TGFBR1 (Datta et al. 2000). BAMBI simultaneously binds SMAD7 and activated TGFBR1, leading to downregulation of TGF-beta receptor complex signaling (Onichtchouk et al. 1999, Yan et al. 2009).
In addition to competing with SMAD2/3 binding to TGFBR1, SMAD7 recruits protein phosphatase PP1 to phosphorylated TGFBR1, by binding to the PP1 regulatory subunit PPP1R15A (GADD34). PP1 dephosphorylates TGFBR1, preventing the activation of SMAD2/3 and propagation of TGF-beta signal (Shi et al. 2004).
SMAD7 associates with several ubiquitin ligases, SMURF1 (Ebisawa et al. 2001, Suzuki et al. 2002, Tajima et al. 2003, Chong et al. 2010), SMURF2 (Kavsak et al. 2000, Ogunjimi et al. 2005), and NEDD4L (Kuratomi et al. 2005), and recruits them to phosphorylated TGFBR1 within TGFBR complex. SMURF1, SMURF2 and NEDD4L ubiquitinate TGFBR1 (and SMAD7), targeting TGFBR complex for proteasome and lysosome-dependent degradation (Ebisawa et al. 2001, Kavsak et al. 2000, Kuratomi et al. 2005). The ubiquitination of TGFBR1 can be reversed by deubiquitinating enzymes, UCHL5 (UCH37) and USP15, which may be recruited to ubiquitinated TGFBR1 by SMAD7 (Wicks et al. 2005, Eichhorn et al. 2012).
Basal levels of SMAD2 and SMAD3 are maintained by SMURF2 and STUB1 ubiquitin ligases. SMURF2 is able to bind and ubiquitinate SMAD2, leading to SMAD2 degradation (Zhang et al. 2001), but this has been questioned by a recent study of Smurf2 knockout mice (Tang et al. 2011). STUB1 (CHIP) binds and ubiquitinates SMAD3, leading to SMAD3 degradation (Li et al. 2004, Xin et al. 2005). PMEPA1 can bind and sequester unphosphorylated SMAD2 and SMAD3, preventing their activation in response to TGF-beta signaling. In addition, PMEPA1 can bind and sequester phosphorylated SMAD2 and SMAD3, preventing formation of SMAD2/3:SMAD4 heterotrimer complexes (Watanabe et al. 2010). A protein phosphatase MTMR4, residing in the membrane of early endosomes, can dephosphorylate activated SMAD2 and SMAD3, preventing formation of SMAD2/3:SMAD4 complexes (Yu et al. 2010).
PMID: 15496141, 15781469, 9335507, 10757800, 11163210, 16027725, 9215638, 14701756, 12519765, 14718519, 20061380, 19758997, 20129061, 11278251, 22344298, 16061177, 20937913, 12151385, 11158580, 22045334, 10519551

Steps, following the curated links (steps without a link are placed after those that make their inputs):

Reaction 1: I-SMAD competes with SMAD2/3 for type I receptor (TGFBR1)
I-SMADs (SMAD6 and SMAD7) reside in the nucleus presumably to be sequestered from the TGF-beta receptor complex and thus avoid inappropriate silencing of the signaling pathway. Upon activation of the signaling pathway, I-SMADs exit the nucleus and are recruited to the signaling TGF-beta receptor complex. I-SMADs directly bind to the so-called L45 loop of the type I receptor, the site of binding of R-SMADs. Thus, I-SMADs competitively inhibit the activation/phosphorylation of R-SMADs.
Equation: TGFB1:TGFBR2:p-TGFBR1 [plasma membrane] + SMAD7 [cytosol] -> TGFB1: p-TGFBR: I-SMAD7 [plasma membrane]
Where:
  TGFB1:TGFBR2:p-TGFBR1 = complex of Phospho-TGF-beta I receptor complex, TGFBR2 homodimer, Dimeric TGFB1
  Phospho-TGF-beta I receptor complex = complex of 2 p-TGFBR1
  p-TGFBR1: with O-phospho-L-serine at 165, O-phospho-L-threonine at 185, O-phospho-L-threonine at 186, O-phospho-L-serine at 187, O-phospho-L-serine at 189, O-phospho-L-serine at 191
  TGFBR2 homodimer = complex of 2 TGFBR2
  Dimeric TGFB1 = complex of 2 TGFB1
  TGFB1: p-TGFBR: I-SMAD7 = complex of TGFB1:TGFBR2:p-TGFBR1, SMAD7
PMID: 9335507, 9215638
Follows, from another pathway: WWTR1:SMAD stimulates transcription of SMAD7 (in Downregulation of SMAD2/3:SMAD4 transcriptional activity)
Followed by: step 2

Reaction 2: SMAD7 recruits GADD34:PP1 to phosphorylated TGFBR
SMAD7 recruits protein phosphatase 1 (PP1) to TGF-beta receptor complex by binding to the PP1 regulatory subunit PPP1R15A (GADD34). ZFYVE9 (SARA) stabilizes the complex by directly interacting with PP1 catalytic subunit, and presumably TGF-beta receptor complex (Shi et al. 2004). This was deduced based on experiments involving recombinant mouse Smad7 and recombinant human PPP1R15A, TGFBR1, TGFBR2 and SARA.
Equation: GADD34:PP1 [cytosol] + TGFB1: p-TGFBR: I-SMAD7 [plasma membrane] + ZFYVE9-1 [early endosome membrane] -> TGFB1:p-TGFBR:I-SMAD7:GADD34:PP1:SARA [early endosome membrane]
Where:
  GADD34:PP1 = complex of PP1 catalytic subunit, PPP1R15A
  PP1 catalytic subunit = any of PPP1CA, PPP1CB, PPP1CC
  TGFB1:p-TGFBR:I-SMAD7:GADD34:PP1:SARA = complex of GADD34:PP1, TGFB1: p-TGFBR: I-SMAD7, ZFYVE9-1
PMID: 14718519
Followed by: step 3

Reaction 3: PP1 dephosphorylates TGFBR1
PP1 dephosphorylates TGF-beta receptor-1 (TGFBR1), thereby inhibiting TGF-beta signaling. It has not been precisely examined whether PP1 dephosphorylates all TGFBR1 serine and threonine residues phosphorylated by TGFBR2 (Shi et al. 2004). This was inferred from experiments that used a recombinant mouse Smad7 and recombinant human TGFBR1, TGFBR2 and PP1.
Equation: TGFB1:p-TGFBR:I-SMAD7:GADD34:PP1:SARA [early endosome membrane] + 6 H2O [cytosol] -> GADD34:PP1 [cytosol] + TGFB1:TGFBR2:TGFBR1 [early endosome membrane] + 6 Pi [cytosol] + SMAD7 [cytosol] + ZFYVE9-1 [early endosome membrane]
Enzyme or catalyst: TGFB1:p-TGFBR:I-SMAD7:GADD34:PP1:SARA [early endosome membrane], phosphoprotein phosphatase activity (active unit: PPP1R15A) (EC 3.1.3.55)
Where:
  TGFB1:TGFBR2:TGFBR1 = complex of TGFBR1 homodimer, TGFBR2 homodimer, Dimeric TGFB1
  TGFBR1 homodimer = complex of 2 TGFBR1
PMID: 14718519

Reaction 4: SMAD7 binds to SMURF1
SMAD7 binds to SMURF1 in the nucleus (Ebisawa et al. 2001, Tajima et al. 2003). SMURF1 domains WW1 and WW2, highly similar to WW2 and WW3 domains of SMURF2, are involved in SMAD7 binding. SMURF1 has two splicing isoforms. The shorter splicing isoform of SMURF1 has an inter-WW domain linker of the same length as the WW2-WW3 domain linker of SMURF2. The longer isoform of SMURF1 has a longer WW1-WW2 domain linker, resulting in decreased affinity of the longer SMURF1 isoform for SMAD7 (Chong et al. 2010). This is based on experiments with recombinant mouse Smad7 and recombinant human SMURF1.
Equation: SMURF1 + SMAD7 -> SMAD7:SMURF1
Takes place in: nucleoplasm
Where:
  SMAD7:SMURF1 = complex of SMURF1, SMAD7
PMID: 11278251, 20937913, 12519765
Follows, from another pathway: WWTR1:SMAD stimulates transcription of SMAD7 (in Downregulation of SMAD2/3:SMAD4 transcriptional activity)
Followed by: step 5

Reaction 5: SMAD7:SMURF1 complex binds XPO1 (CRM1)
SMAD7:SMURF1 complex binds to XPO1 (CRM1) through a nuclear export signal (NES) located in the C-terminus of SMURF1 (Tajima et al. 2003). Recombinant mouse Smad7 and recombinant human SMURF1 were used in this study.
Equation: SMAD7:SMURF1 + XPO1 -> SMAD7:SMURF1:XPO1
Takes place in: nucleoplasm
Where:
  SMAD7:SMURF1:XPO1 = complex of SMAD7:SMURF1, XPO1
PMID: 12519765
Followed by: step 6

Reaction 6: SMAD7:SMURF1 complex is exported to the cytosol
After SMAD7:SMURF1 complex binds to XPO1 (CRM1) through the nuclear export signal (NES) in the C-terminus of SMURF1, XPO1 enables transport of SMAD7:SMURF1 to the cytosol (Suzuki et al. 2002, Tajima et al. 2003). A recombinant mouse Smad7 and recombinant human SMURF1 were used in these experiments.
Equation: SMAD7:SMURF1:XPO1 [nucleoplasm] -> XPO1 [cytosol] + SMAD7:SMURF1 [cytosol]
Enzyme or catalyst: SMAD7:SMURF1:XPO1 [nucleoplasm], nuclear export signal receptor activity (active unit: XPO1)
PMID: 12151385, 12519765
Followed by: step 14

Reaction 7: NEDD4L ubiquitin ligase binds SMAD7
NEDD4L ubiquitin ligase, structurally similar to SMURF ubiquitin ligases, binds SMAD7 (Kuratomi et al. 2005). This was inferred from experiments that used recombinant mouse Smad7 and recombinant human NEDD4L.
Equation: SMAD7 + NEDD4L -> SMAD7:NEDD4L
Takes place in: nucleoplasm
Where:
  SMAD7:NEDD4L = complex of SMAD7, NEDD4L
PMID: 15496141
Follows, from another pathway: WWTR1:SMAD stimulates transcription of SMAD7 (in Downregulation of SMAD2/3:SMAD4 transcriptional activity)
Followed by: step 8

Reaction 8: SMAD7:NEDD4L complex translocates to the cytosol
Binding of NEDD4L promotes translocation of SMAD7 to the cytosol (Kuratomi et al. 2005). This is based on experiments using recombinant mouse Smad7 and recombinant human NEDD4L.
Equation: SMAD7:NEDD4L [nucleoplasm] -> SMAD7:NEDD4L [cytosol]
PMID: 15496141
Followed by: step 14

Reaction 9: BAMBI interferes with the interaction of type I receptor with type II receptor
BAMBI (BMP and activin membrane-bound inhibitor) is a transmembrane protein closely related to TGF-beta family receptors type I, but without serine/threonine kinase activity. In Xenopus, BAMBI expression is regulated by BMP4. BAMBI interferes with BMP, activin and TGF-beta receptor complex signaling. BAMBI binds various TGF-beta type I receptors, showing the highest affinity for TGFBR1. BAMBI can also bind TGFBR2 and activin receptor type II (Onichtchouk et al. 1999). BAMBI binds SMAD7, and this interaction involves MH1 and MH2 domains of SMAD7 and the intracellular domain of BAMBI. BAMBI and SMAD7 cooperate in the repression of TGF-beta receptor complex signaling, but BAMBI-mediated recruitment of SMAD7 to activated TGF-beta receptor complex, as BAMBI preferentially binds activated TGFBR1, does not lead to TGFBR1 degradation (Yan et al. 2009). BAMBI may downregulate TGF-beta receptor complex signaling by replacing one TGFBR1 molecule in the TGF-beta receptor heterotetramer (Onichtchouk et al. 1999). Alternatively, BAMBI-mediated recruitment of SMAD7 may compete with binding of SMAD2 and SMAD3 (R-SMADs) to the activated TGF-beta receptor complex, thus interfering with the activation of R-SMADs (Yan et al. 2009).
Equation: TGFB1:TGFBR2:p-TGFBR1 [plasma membrane] + SMAD7 [cytosol] + BAMBI [plasma membrane] -> TGFB1: TGFBR2: p-TGFBR1: BAMBI: SMAD7 [plasma membrane]
Where:
  TGFB1: TGFBR2: p-TGFBR1: BAMBI: SMAD7 = complex of TGFB1:TGFBR2:p-TGFBR1, SMAD7, BAMBI
PMID: 10519551, 19758997

Reaction 10: SMURF2 binds SMAD2
SMURF2 binds SMAD2 irrespective of TGF-beta signaling (Zhang et al. 2001).
Equation: SMURF2 + SMAD2 -> SMAD2:SMURF2
Takes place in: cytosol
Where:
  SMAD2:SMURF2 = complex of SMURF2, SMAD2
PMID: 11158580
Followed by: step 11

Reaction 11: SMURF2 ubiquitinates SMAD2
SMAD2 is polyubiquitinated by SMURF2 and targeted for proteasome-mediated degradation.
Equation: SMAD2:SMURF2 + ubiquitin -> SMURF2 + Ub-SMAD2
Takes place in: cytosol
Enzyme or catalyst: SMAD2:SMURF2, ubiquitin-protein transferase activity (active unit: SMURF2) (EC 6.3.2.19)
Where:
  ubiquitin = any of RPS27A(1-76), UBA52(1-76), UBB(1-76), UBB(77-152), UBB(153-228), UBC(1-76), UBC(77-152), UBC(153-228), UBC(229-304), UBC(305-380), UBC(381-456), UBC(457-532), UBC(533-608), UBC(609-684)
  Ub-SMAD2 = complex of SMAD2, ubiquitin
PMID: 11158580
Followed by: step 19

Reaction 12: SMAD7 binds to SMURF2
SMURF2, an E3 ubiquitin protein ligase, binds to SMAD7 in the nucleus. WW2 and WW3 domains of SMURF2 are both required for binding PY motif (PPXY sequence) of SMAD7. Endogenous human SMAD7 and SMURF2 were shown to form a complex in human U4A/Jak1 cells, derived from a sarcoma cell line 2fTGH. The interaction was studied in more detail by expressing tagged recombinant human SMURF2 and mouse Smad7 in human embryonic kidney cell line HEK293 (Kavsak et al. 2000, Ogunjimi et al. 2005).
Equation: SMAD7 + SMURF2 -> SMAD7:SMURF2
Takes place in: nucleoplasm
Where:
  SMAD7:SMURF2 = complex of SMAD7, SMURF2
PMID: 16061177, 11163210
Follows, from another pathway: WWTR1:SMAD stimulates transcription of SMAD7 (in Downregulation of SMAD2/3:SMAD4 transcriptional activity)
Followed by: step 13

Reaction 13: SMAD7:SMURF2 complex translocates to the cytosol
After forming a complex in the nucleus, SMAD7:SMURF2 traffics to the cytosol (Kavsak et al. 2000). This was inferred from experiments that used a recombinant mouse Smad7 and recombinant human SMURF2.
Equation: SMAD7:SMURF2 [nucleoplasm] -> SMAD7:SMURF2 [cytosol]
PMID: 11163210
Followed by: step 14

Reaction 14: SMAD7:SMURF complex binds to phosphorylated TGFBR1
SMAD7 binds to phosphorylated TGFBR1 (TGF-beta receptor I), thereby recruiting SMURF1 (Ebisawa et al. 2001), SMURF2 (Kavsak et al. 2000) or NEDD4L (Kuratomi et al. 2005) ubiquitin ligases to the activated TGF-beta receptor complex. This is based on experiments in which recombinant mouse Smad7 was used together with recombinant human ubiquitin ligases and TGF-beta receptors.
Equation: TGFB1:TGFBR2:p-TGFBR1 [plasma membrane] + SMAD7:SMURF/NEDD4L [cytosol] -> TGFB1:TGFBR2:p-TGFBR1:SMAD7:SMURF/NEDD4L [plasma membrane]
Where:
  SMAD7:SMURF/NEDD4L = complex of SMURF/NEDD4L, SMAD7
  SMURF/NEDD4L = any of SMURF2, SMURF1, NEDD4L
  TGFB1:TGFBR2:p-TGFBR1:SMAD7:SMURF/NEDD4L = complex of TGFB1:TGFBR2:p-TGFBR1, SMAD7:SMURF/NEDD4L
PMID: 15496141, 11278251, 11163210
Followed by: step 15

Reaction 15: SMURFs/NEDD4L ubiquitinate phosphorylated TGFBR1 and SMAD7
SMURF1 (Ebisawa et al. 2001), SMURF2 (Kavsak et al. 2000) or NEDD4L (Kuratomi et al. 2005) ubiquitin ligases, recruited to TGF-beta receptor complex through interaction with SMAD7, ubiquitinate both SMAD7 and/or TGF-beta receptor I (TGFBR1), targeting the complex for degradation. This was inferred from experiments using a recombinant mouse Smad7 with recombinant human ubiquitin ligases and TGF-beta receptors.
Equation: TGFB1:TGFBR2:p-TGFBR1:SMAD7:SMURF/NEDD4L [plasma membrane] + 2 ubiquitin [cytosol] -> SMURF/NEDD4L [cytosol] + TGFB1:TGFBR2:Ub-p-TGFBR1:Ub-SMAD7 [plasma membrane]
Enzyme or catalyst: TGFB1:TGFBR2:p-TGFBR1:SMAD7:SMURF/NEDD4L [plasma membrane], ubiquitin-protein transferase activity (active unit: SMURF) (EC 6.3.2.19)
Where:
  TGFB1:TGFBR2:Ub-p-TGFBR1:Ub-SMAD7 = complex of TGFB1: p-TGFBR: I-SMAD7, 2 ubiquitin
PMID: 15496141, 11278251, 11163210
Followed by: step 16, step 18

Reaction 16: UCHL5 binds SMAD7 in complex with ubiquitinated TGFBR1
Ubiquitin C-terminal hydrolase UCHL5 (UCH37) strongly binds to SMAD7 and is thereby recruited to TGF-beta receptor complex (Wicks et al. 2005). Another ubiquitin peptidase, USP15, has recently been found to associate with ubiquitinated TGFBR1 through SMAD7 (Eichhorn et al. 2012). The role of UCHL5 was inferred from experiments using recombinant mouse Uchl5 and Smad7 with recombinant human TGF-beta receptors. The role of USP15 was established by experiments with human proteins.
Equation: TGFB1:TGFBR2:Ub-p-TGFBR1:Ub-SMAD7 [plasma membrane] + UCHL5/USP15 [cytosol] -> TGFB1:TGFBR2:Ub-p-TGFBR1:Ub-SMAD7:UCHL5/USP15 [plasma membrane]
Where:
  UCHL5/USP15 = any of UCHL5, USP15
  TGFB1:TGFBR2:Ub-p-TGFBR1:Ub-SMAD7:UCHL5/USP15 = complex of TGFB1:TGFBR2:Ub-p-TGFBR1:Ub-SMAD7, UCHL5/USP15
PMID: 22344298, 16027725
Followed by: step 17

Reaction 17: UCHL5, USP15 deubiquitinate TGFBR1
Ubiquitin C-terminal hydrolase UCHL5 (UCH37) deubiquitinates TGFBR1, stabilizing TGF-beta receptor complex and prolonging TGF-beta receptor signaling. Deubiqutination of SMAD7 by UCHL5 has not been examined in this context (Wicks et al. 2005). Ubiquitin peptidase USP15 also deubiquitinates and stabilizes TGFBR1, leading to enhanced signaling by TGF-beta receptor complex. USP15 does not affect the ubiquitination status of SMAD7. Amplification of USP15 has recently been reported in glioblastoma, breast and ovarian cancer. In advanced glioblastoma, TGF-beta receptor signaling acts as an oncogenic factor, and USP15-mediated upregulation of TGF-beta receptor signaling may be a key factor in glioblastoma pathogenesis (Eichhorn et al. 2012). The role of UCHL5 was inferred from experiments using recombinant mouse Uchl5 and Smad7 with recombinant human TGF-beta receptors. The role of USP15 was established by experiments using human proteins.
Equation: TGFB1:TGFBR2:Ub-p-TGFBR1:Ub-SMAD7:UCHL5/USP15 [plasma membrane] + 2 H2O [cytosol] -> TGFB1:TGFBR2:p-TGFBR1:Ub-SMAD7 [plasma membrane] + ubiquitin [cytosol] + UCHL5/USP15 [cytosol]
Enzyme or catalyst: TGFB1:TGFBR2:Ub-p-TGFBR1:Ub-SMAD7:UCHL5/USP15 [plasma membrane], cysteine-type deubiquitinase activity (active unit: UCHL5) (EC 3.4.19.12)
Where:
  TGFB1:TGFBR2:p-TGFBR1:Ub-SMAD7 = complex of TGFB1: p-TGFBR: I-SMAD7, ubiquitin
PMID: 22344298, 16027725

Reaction 18: Degradation of TGF-beta receptor complex
Recruitment of SMURF1 (Ebisawa et al. 2001), SMURF2 (Kavsak et al. 2000) or NEDD4L (Kuratomi et al. 2005) to the activated TGF-beta receptor complex by SMAD7 and subsequent ubiquitination of SMAD7 and/or TGFBR1 triggers degradation of SMAD7 and TGFBR1 through proteasome and lysosome-dependent routes, resulting in downregulation of signaling by TGF-beta receptors.
Equation: TGFB1:TGFBR2:Ub-p-TGFBR1:Ub-SMAD7 -> (degraded)
Takes place in: plasma membrane
PMID: 15496141, 11278251, 11163210

Reaction 19: Degradation of ubiquitinated SMAD2
Ubiquitinated SMAD2 undergoes proteasome-dependent degradation. Therefore, SMURF2 decreases the level of SMAD2 in the cell, irrespective of TGF-beta signaling, and may regulate the competence of a cell to respond to TGF-beta signaling (Zhang et al. 2001). These findings are contradicted by a recent study of Smurf2 knockout mice, where Smad2 protein levels were found to be unaltered in the absence of Smurf2 (Tang et al. 2011).
Equation: Ub-SMAD2 -> (degraded)
Takes place in: cytosol
PMID: 11158580, 22045334

Reaction 20: SMAD3 binds STUB1 (CHIP)
STUB1 (CHIP), an E3 ubiquitin ligase, binds SMAD3 irrespective of TGF-beta stimulation (Li et al. 2004, Xin et al. 2005).
Equation: STUB1 + SMAD3 -> SMAD3:STUB1
Takes place in: cytosol
Where:
  SMAD3:STUB1 = complex of STUB1, SMAD3
PMID: 15781469, 14701756
Followed by: step 21

Reaction 21: STUB1 (CHIP) ubiquitinates SMAD3
STUB1 (CHIP) ubiquitinates SMAD3 in the absence of TGF-beta stimulation (Li et al. 2004, Xin et al. 2005).
Equation: SMAD3:STUB1 + ubiquitin -> STUB1 + Ub-SMAD3
Takes place in: cytosol
Enzyme or catalyst: SMAD3:STUB1, ubiquitin-protein transferase activity (active unit: STUB1) (EC 6.3.2.19)
Where:
  Ub-SMAD3 = complex of SMAD3, ubiquitin
PMID: 15781469, 14701756
Followed by: step 22

Reaction 22: Degradation of ubiquitinated SMAD3
SMAD3, ubiquitinated by STUB1 (CHIP), is degraded in a proteasome-dependent manner. STUB1-mediated downregulation of SMAD3 level happens in the absence of TGF-beta stimulation. STUB1 may therefore keep the basal level of SMAD3 low in the absence of TGF-beta signaling (Li et al. 2004, Xin et al. 2005).
Equation: Ub-SMAD3 -> (degraded)
Takes place in: cytosol
PMID: 15781469, 14701756

Reaction 23: MTMR4 binds phosphorylated SMAD2/3
A protein phosphatase MTMR4, residing in the early endosome membrane, binds phosphorylated SMAD2 and SMAD3 (Yu et al. 2010).
Equation: MTMR4 [early endosome membrane] + p-S465,467-SMAD2,p-S423,425-SMAD3 [cytosol] -> p-2S-SMAD2/3:MTMR4 [early endosome membrane]
Where:
  p-S465,467-SMAD2,p-S423,425-SMAD3 = any of p-2S-SMAD2, p-2S-SMAD3
  p-2S-SMAD2: with O-phospho-L-serine at 465, O-phospho-L-serine at 467
  p-2S-SMAD3: with O-phospho-L-serine at 423, O-phospho-L-serine at 425
  p-2S-SMAD2/3:MTMR4 = complex of MTMR4, p-S465,467-SMAD2,p-S423,425-SMAD3
PMID: 20061380
Follows, from another pathway: Phosphorylated SMAD2/3 dissociates from TGFBR (in TGF-beta receptor signaling activates SMADs)
Followed by: step 24

Reaction 24: MTMR4 dephosphorylates SMAD2/3
MTMR4 protein phosphatase dephosphorylates SMAD2 and SMAD3, preventing formation of SMAD2/3:SMAD4 heterotrimers and inhibiting transmission of TGF-beta signal to the nucleus (Yu et al. 2010).
Equation: p-2S-SMAD2/3:MTMR4 [early endosome membrane] + H2O [cytosol] -> MTMR4 [early endosome membrane] + Pi [cytosol] + SMAD2,3 [cytosol]
Enzyme or catalyst: p-2S-SMAD2/3:MTMR4 [early endosome membrane], protein serine/threonine phosphatase activity (active unit: MTMR4) (EC 3.1.3.16)
Where:
  SMAD2,3 = any of SMAD2, SMAD3
PMID: 20061380

Reaction 25: PMEPA1 sequesters unphosphorylated SMAD2/3
PMEPA1 binds unphosphorylated SMAD2 and SMAD3 and prevents their phosphorylation in response to TGF-beta stimulation (Watanabe et al. 2010).
Equation: SMAD2,3 [cytosol] + PMEPA1 [plasma membrane] -> SMAD2/3:PMEPA1 [plasma membrane]
Where:
  SMAD2/3:PMEPA1 = complex of SMAD2,3, PMEPA1
PMID: 20129061

Reaction 26: STRAP binds phosphorylated TGF-beta receptor complex
STRAP (serine-threonine kinase receptor-associated protein) binds to the activated TGF-beta receptor complex. In in vitro studies, STRAP is able to bind both TGFBR1 and TGFBR2 (Datta et al. 1998). This was deduced from experiments in which a recombinant mouse Strap and recombinant human TGFBR1 and TGFBR2 were expressed in COS1 cells. STRAP is also able to bind unphosphorylated TGF-beta receptor complex, but the physiological significance, if any, of this interaction is not known.
Equation: TGFB1:TGFBR2:p-TGFBR1 [plasma membrane] + STRAP [cytosol] -> TGFB1:p-TGFBR:STRAP [plasma membrane]
Where:
  TGFB1:p-TGFBR:STRAP = complex of TGFB1:TGFBR2:p-TGFBR1, STRAP
PMID: 9856985
Follows, from another pathway: TGFBR2 phosphorylates TGFBR1 (in TGF-beta receptor signaling activates SMADs)
Followed by: step 27

Reaction 27: STRAP stabilizes interaction of activated TGF-beta receptor complex with SMAD7
STRAP binds both TGF-beta receptor and SMAD7, and stabilizes interaction of phosphorylated TGF-beta receptor complex with SMAD7.This reaction may involve oligomerization of STRAP. STRAP and SMAD7 act synergistically to inhibit the transcription of TGF-beta target genes by preventing SMAD2 and SMAD3 from binding phosphorylated TGFBR1.
Equation: TGFB1:p-TGFBR:STRAP [plasma membrane] + SMAD7 [cytosol] -> TGFB1: p-TGFBR: STRAP: SMAD7 [plasma membrane]
Where:
  TGFB1: p-TGFBR: STRAP: SMAD7 = complex of TGFB1:p-TGFBR:STRAP, SMAD7
PMID: 10757800

Reaction 28: PMEPA1 sequesters phosphorylated SMAD2/3
PMEPA1 binds phosphorylated SMAD2 and SMAD3, preventing formation of SMAD2/3:SMAD4 heterotrimers (Watanabe et al. 2010).
Equation: PMEPA1 [early endosome membrane] + p-S465,467-SMAD2,p-S423,425-SMAD3 [cytosol] -> p-2S-SMAD2/3:PMEPA1 [early endosome membrane]
Where:
  p-2S-SMAD2/3:PMEPA1 = complex of PMEPA1, p-S465,467-SMAD2,p-S423,425-SMAD3
PMID: 20129061
Follows, from another pathway: Phosphorylated SMAD2/3 dissociates from TGFBR (in TGF-beta receptor signaling activates SMADs)

Members (26): BAMBI, MTMR4, NEDD4L, PMEPA1, PPP1CA, PPP1CB, PPP1CC, PPP1R15A, RPS27A, SMAD2, SMAD3, SMAD7, SMURF1, SMURF2, STRAP, STUB1, TGFB1, TGFBR1, TGFBR2, UBA52, UBB, UBC, UCHL5, USP15, XPO1, ZFYVE9